Possible Homo sapiens genes, matched automatically to the figure's text: TRAF1, TRAF3, TRAF2
Possible Mus musculus genes, matched automatically to the figure's text: Traf1, Traf3, Traf2

Caption: Signaling cascade of TNFR2. Activation of mTNF and TNFR2 triggers TRAF-cIAP complexes that initiate both NF-κB and MAPK signaling pathways. NF-κB pathway activates IL-2 proliferation and reciprocal PI3K/Akt that inhibit Th17 differentiation and increased the phosphorylation of STAT5. The release of IL-10 and TGF-β along with IL-2 are associated with cell survival and proliferation as well as its function. Since TNFR2 is preferentially expressed on Tregs compared to other cells, activities from this signaling are prominently exhibit on this cell. Created with BioRender.com.
Paper: The role of TNFR2+ Tregs in COVID-19: An overview and a potential therapeutic strategy. Suhana Ahmad, et al. Life Sci. 2021 Dec 1;286:120063-120063. PMC8523334, F3
Pathway figure: TNFR2+ Tregs in COVID-19: An overview and a potential therapeutic strategy
